Reaction: O2 + 2 Hexyl-1-nitronate <-> 2 Nitrite + 2 Hexanal (SABIO-RK)
MetaNetX Reaction: MNXR133902

Neurospora crassa: nitronate monooxygenase (EC 1.13.12.16), ncd-2 (Q01284). Source: Involvement of a flavosemiquinone in the enzymatic oxidation of nitroalkanes catalyzed by 2-nitropropane dioxygenase (PMID 15582992).
  - O2 + Hexyl-1-nitronate => Hexanal + Nitrite
  - Hexyl-1-nitronate + O2 => Nitrite + Hexanal
  - Hexyl-1-nitronate + O2 => Hexanal + Nitrite; rate law Sequential; recombinant; pH 8, 30 °C; kcat 21 ± 1 s^-1, kcat/Km(Hexyl-1-nitronate) 1.79e+04 ± 800 M^-1 s^-1, Km(O2) 2.1e-06 ± 1e-07 M, Ki(Hexyl-1-nitronate) 0.008 ± 0.001 M, Km(Hexyl-1-nitronate) 0.0012 ± 0.0001 M, kcat/Km(O2) 1e+07 ± 1e+06 M^-1 s^-1
  - O2 + Hexyl-1-nitronate => Nitrite + Hexanal; rate law Michaelis-Menten; recombinant; pH 8, 30 °C; kcat 22 ± 1 s^-1, kcat/Km(Hexyl-1-nitronate) 1.6e+04 ± 1000 M^-1 s^-1, Km(Hexyl-1-nitronate) 0.0014 ± 0.0002 M